Organism: Bacillus subtilis 168
Source: DBTBS 4.1

Genes
Genes Synonyms Direction Genome position Function COG ID
bdbD yvgV - 3438065..3438733 COG1651O
bdbC yvgU - 3437644..3438060 COG1495O

Operon evidence: lacZ gene fusions show that bdbD bdbC have nearly identical expression profiles.
Reference: Meima R, et al. (2002)

Promoters

Binding factor Regulation Location Absolute position Binding seq.(cis-element) Experimental evidence
ComK Positive ND ND ND Meima R, et al. (2002): RG
SigE Promoter ND ND ND Kuwana R, et al. (2002): SDS-PAGE, RG

Terminator

Terminator sequence Absolute position Position from stop codon Free energy [kcal/mol] Downstream of
AAAAAGCGCCCGCGTATGCCGGGCGCTTTTTTAATTTCGCA
     >>>>>>>>    <<<<<<<<<
3437615..3437635
9..29
-16.4
bdbC

Regulated operon: bdbDC
